Organism: Homo sapiens

## Subunits
Actin-like protein 6A (ACTL6A, UniProt O96019). Involved in transcriptional activation and repression of select genes by chromatin remodeling (alteration of DNA-nucleosome topology). Required for maximal ATPase activity of SMARCA4/BRG1/BAF190A and for association of the SMARCA4/BRG1/BAF190A containing remodeling complex BAF with chromatin/nuclear matrix. Belongs to the neural progenitors-specific chromatin remodeling complex (npBAF complex) and is required for the proliferation of neural progenitors. During neural development a switch from a stem/progenitor to a post-mitotic chromatin remodeling mechanism occurs as neurons exit the cell cycle and become committed to their adult state. The transition from proliferating neural stem/progenitor cells to post-mitotic neurons requires a switch in subunit composition of the npBAF and nBAF complexes. As neural progenitors exit mitosis and differentiate into neurons, npBAF complexes which contain ACTL6A/BAF53A and PHF10/BAF45A, are exchanged for homologous alternative ACTL6B/BAF53B and DPF1/BAF45B or DPF3/BAF45C subunits in neuron-specific complexes (nBAF). The npBAF complex is essential for the self-renewal/proliferative capacity of the multipotent neural stem cells. The nBAF complex along with CREST plays a role regulating the activity of genes essential for dendrite growth (By similarity). Component of the NuA4 histone acetyltransferase (HAT) complex which is involved in transcriptional activation of select genes principally by acetylation of nucleosomal histones H4 and H2A. This modification may both alter nucleosome - DNA interactions and promote interaction of the modified histones with other proteins which positively regulate transcription. This complex may be required for the activation of transcriptional programs associated with oncogene and proto-oncogene mediated growth induction, tumor suppressor mediated growth arrest and replicative senescence, apoptosis, and DNA repair. NuA4 may also play a direct role in DNA repair when recruited to sites of DNA damage. Putative core component of the chromatin remodeling INO80 complex which is involved in transcriptional regulation, DNA replication and probably DNA repair.
DNA methyltransferase 1-associated protein 1 (DMAP1, UniProt Q9NPF5). Involved in transcription repression and activation. Its interaction with HDAC2 may provide a mechanism for histone deacetylation in heterochromatin following replication of DNA at late firing origins. Can also repress transcription independently of histone deacetylase activity. May specifically potentiate DAXX-mediated repression of glucocorticoid receptor-dependent transcription. Component of the NuA4 histone acetyltransferase (HAT) complex which is involved in transcriptional activation of select genes principally by acetylation of nucleosomal histones H4 and H2A. This modification may both alter nucleosome - DNA interactions and promote interaction of the modified histones with other proteins which positively regulate transcription. This complex may be required for the activation of transcriptional programs associated with oncogene and proto-oncogene mediated growth induction, tumor suppressor mediated growth arrest and replicative senescence, apoptosis, and DNA repair. NuA4 may also play a direct role in DNA repair when recruited to sites of DNA damage. Participates in the nuclear localization of URI1 and increases its transcriptional corepressor activity.
Enhancer of polycomb homolog 1 (EPC1, UniProt Q9H2F5). Component of the NuA4 histone acetyltransferase (HAT) complex which is involved in transcriptional activation of select genes principally by acetylation of nucleosomal histones H4 and H2A. This modification may both alter nucleosome - DNA interactions and promote interaction of the modified histones with other proteins which positively regulate transcription. This complex may be required for the activation of transcriptional programs associated with oncogene and proto-oncogene mediated growth induction, tumor suppressor mediated growth arrest and replicative senescence, apoptosis, and DNA repair. NuA4 may also play a direct role in DNA repair when directly recruited to sites of DNA damage.
Histone acetyltransferase KAT5 (KAT5, UniProt Q92993), EC 2.3.1.48. Catalytic subunit of the NuA4 histone acetyltransferase complex which is involved in transcriptional activation of select genes principally by acetylation of nucleosomal histones H4 and H2A. This modification may both alter nucleosome-DNA interactions and promote interaction of the modified histones with other proteins which positively regulate transcription. This complex may be required for the activation of transcriptional programs associated with oncogene and proto-oncogene mediated growth induction, tumor suppressor mediated growth arrest and replicative senescence, apoptosis, and DNA repair. NuA4 may also play a direct role in DNA repair when recruited to sites of DNA damage. Directly acetylates and activates ATM. In case of HIV-1 infection, interaction with the viral Tat protein leads to KAT5 polyubiquitination and targets it to degradation.
Mortality factor 4-like protein 1 (MORF4L1, UniProt Q9UBU8). Component of the NuA4 histone acetyltransferase (HAT) complex which is involved in transcriptional activation of select genes principally by acetylation of nucleosomal histones H4 and H2A. This modification may both alter nucleosome - DNA interactions and promote interaction of the modified histones with other proteins which positively regulate transcription. This complex may be required for the activation of transcriptional programs associated with oncogene and proto-oncogene mediated growth induction, tumor suppressor mediated growth arrest and replicative senescence, apoptosis, and DNA repair. The NuA4 complex ATPase and helicase activities seem to be, at least in part, contributed by the association of RUVBL1 and RUVBL2 with EP400. NuA4 may also play a direct role in DNA repair when directly recruited to sites of DNA damage. Also component of the mSin3A complex which acts to repress transcription by deacetylation of nucleosomal histones. Required for homologous recombination repair (HRR) and resistance to mitomycin C (MMC). Involved in the localization of PALB2, BRCA2 and RAD51, but not BRCA1, to DNA-damage foci.
RuvB-like 1 (RUVBL1, UniProt Q9Y265), EC 3.6.4.12. Possesses single-stranded DNA-stimulated ATPase and ATP-dependent DNA helicase (3' to 5') activity; hexamerization is thought to be critical for ATP hydrolysis and adjacent subunits in the ring-like structure contribute to the ATPase activity. Component of the NuA4 histone acetyltransferase complex which is involved in transcriptional activation of select genes principally by acetylation of nucleosomal histones H4 and H2A. This modification may both alter nucleosome - DNA interactions and promote interaction of the modified histones with other proteins which positively regulate transcription. This complex may be required for the activation of transcriptional programs associated with oncogene and proto-oncogene mediated growth induction, tumor suppressor mediated growth arrest and replicative senescence, apoptosis, and DNA repair. The NuA4 complex ATPase and helicase activities seem to be, at least in part, contributed by the association of RUVBL1 and RUVBL2 with EP400. NuA4 may also play a direct role in DNA repair when recruited to sites of DNA damage. Proposed core component of the chromatin remodeling INO80 complex which is involved in transcriptional regulation, DNA replication and probably DNA repair. Plays an essential role in oncogenic transformation by MYC and also modulates transcriptional activation by the LEF1/TCF1-CTNNB1 complex. Essential for cell proliferation. May be able to bind plasminogen at cell surface and enhance plasminogen activation.
RuvB-like 2 (RUVBL2, UniProt Q9Y230), EC 3.6.4.12. Possesses single-stranded DNA-stimulated ATPase and ATP-dependent DNA helicase (5' to 3') activity; hexamerization is thought to be critical for ATP hydrolysis and adjacent subunits in the ring-like structure contribute to the ATPase activity. Component of the NuA4 histone acetyltransferase complex which is involved in transcriptional activation of select genes principally by acetylation of nucleosomal histones H4 and H2A. This modification may both alter nucleosome - DNA interactions and promote interaction of the modified histones with other proteins which positively regulate transcription. This complex may be required for the activation of transcriptional programs associated with oncogene and proto-oncogene mediated growth induction, tumor suppressor mediated growth arrest and replicative senescence, apoptosis, and DNA repair. The NuA4 complex ATPase and helicase activities seem to be, at least in part, contributed by the association of RUVBL1 and RUVBL2 with EP400. NuA4 may also play a direct role in DNA repair when recruited to sites of DNA damage. Proposed core component of the chromatin remodeling INO80 complex which is involved in transcriptional regulation, DNA replication and probably DNA repair. Plays an essential role in oncogenic transformation by MYC and also modulates transcriptional activation by the LEF1/TCF1-CTNNB1 complex. May also inhibit the transcriptional activity of ATF2.
Transformation/transcription domain-associated protein (TRRAP, UniProt Q9Y4A5). Adapter protein, which is found in various multiprotein chromatin complexes with histone acetyltransferase activity (HAT), which gives a specific tag for epigenetic transcription activation. Component of the NuA4 histone acetyltransferase complex which is responsible for acetylation of nucleosomal histones H4 and H2A. Plays a central role in MYC transcription activation, and also participates in cell transformation by MYC. Required for p53/TP53-, E2F1- and E2F4-mediated transcription activation. Also involved in transcription activation mediated by the adenovirus E1A, a viral oncoprotein that deregulates transcription of key genes. Probably acts by linking transcription factors such as E1A, MYC or E2F1 to HAT complexes such as STAGA thereby allowing transcription activation. Probably not required in the steps following histone acetylation in processes of transcription activation. May be required for the mitotic checkpoint and normal cell cycle progression. Component of a SWR1-like complex that specifically mediates the removal of histone H2A.Z/H2AFZ from the nucleosome.

Enzyme or complex: NuA4/Tip60-HAT complex B